Organism: Pseudomonas aeruginosa PAO1
Source: PAMDB

Proteins:
3-ketoacyl-CoA thiolase (fadA, PA3013); Fatty acid oxidation complex subunit alpha (fadB, PA3014)

Metabolites:
Coenzyme A; NADH; Water; Hexanoyl-CoA; (S)-Hydroxyhexanoyl-CoA; 3-Oxohexanoyl-CoA; trans-2-Hexenoyl-CoA; Adenosine monophosphate; Hydrogen Ion; Adenosine triphosphate; NAD; Octanoyl-CoA; Acetyl-CoA

Pathway: fatty acid oxidation (hexanoate)